Reaction: 1,2-Diacyl-sn-glycerol(16:0/20:5(5Z,8Z,11Z,14Z,17Z)) (MNXM1091517) + Phosphatidylcholine(16:0/20:5(5Z,8Z,11Z,14Z,17Z)) (MNXM1093729) = 1-16:0-2-lysophosphatidylcholine (MNXM1091649) + Triacylglycerol (16:0/20:5(5Z,8Z,11Z,14Z,17Z)/20:5(5Z,8Z,11Z,14Z,17Z)) (MNXM1094184)
Not balanced or not checked.
Compounds:
- 1,2-Diacyl-sn-glycerol(16:0/20:5(5Z,8Z,11Z,14Z,17Z)) (MNXM1091517; biggM:12dgr160205n3)
- Phosphatidylcholine(16:0/20:5(5Z,8Z,11Z,14Z,17Z)) (MNXM1093729; biggM:pc160205n3)
- 1-16:0-2-lysophosphatidylcholine (MNXM1091649; biggM:1agpc160)
- Triacylglycerol (16:0/20:5(5Z,8Z,11Z,14Z,17Z)/20:5(5Z,8Z,11Z,14Z,17Z)) (MNXM1094184; biggM:tag160205n3205n3)

The same reaction in each source database:
- BiGG: 1-16:0-2-lysophosphatidylcholine + Triacylglycerol (16:0/20:5(5Z,8Z,11Z,14Z,17Z)/20:5(5Z,8Z,11Z,14Z,17Z)) = 1,2-Diacyl-sn-glycerol(16:0/20:5(5Z,8Z,11Z,14Z,17Z)) + Phosphatidylcholine(16:0/20:5(5Z,8Z,11Z,14Z,17Z))

Names: Phospholipid: diacylglycerol acyltransferase (16:0/20:5(5Z,8Z,11Z,14Z,17Z)/20:5(5Z,8Z,11Z,14Z,17Z))

Source identifiers: BiGG PLDAGAT_PALM_EPA_EPA_PC_2_c
MetaNetX MNXR161917
